a cytidine in tRNA + S-adenosyl-L-methionine = a 5-methylcytidine in tRNA + S-adenosyl-L-homocysteine + H(+)
Rhea reaction RHEA:61468

Left side:
- a cytidine in tRNA: GENERIC:13670; reactive part CMP residue (CHEBI:82748)
- S-adenosyl-L-methionine [S-adenosyl-L-methionine zwitterion]: CHEBI:59789; formula C15H23N6O5S, charge 1; SMILES C[S+](CC[C@H]([NH3+])C(=O)[O-])C[C@H]1O[C@@H](n2cnc3c(N)ncnc32)[C@H](O)[C@@H]1O
Right side:
- a 5-methylcytidine in tRNA: GENERIC:15827; reactive part 5-methylcytidine 5'-phosphate residue (CHEBI:74483)
- S-adenosyl-L-homocysteine [S-adenosyl-L-homocysteine zwitterion]: CHEBI:57856; formula C14H20N6O5S, charge 0; SMILES Nc1ncnc2c1ncn2[C@@H]1O[C@H](CSCC[C@H]([NH3+])C(=O)[O-])[C@@H](O)[C@H]1O
- H(+) [hydron]: CHEBI:15378; formula H, charge 1; SMILES [H+]
Reaction SMILES (left to right): *O[C@H]1[C@@H](O)[C@H](N2C=CC(N)=NC2=O)O[C@@H]1COP(*)(=O)[O-].C[S+](CC[C@H]([NH3+])C(=O)[O-])C[C@H]1O[C@@H](N2C=NC3=C2N=CN=C3N)[C@H](O)[C@@H]1O>>*O[C@H]1[C@@H](O)[C@H](N2C=C(C)C(N)=NC2=O)O[C@@H]1COP(*)(=O)[O-].NC1=NC=NC2=C1N=CN2[C@@H]1O[C@H](CSCC[C@H]([NH3+])C(=O)[O-])[C@@H](O)[C@H]1O.[H+]
Status: approved, chemically balanced.
Gene Ontology function: GO:0016428 tRNA (cytidine-N5)-methyltransferase activity
Specific form of: a cytidine in RNA + S-adenosyl-L-methionine = a 5-methylcytidine in RNA + S-adenosyl-L-homocysteine + H(+) (RHEA:61460)
General form of 14 reaction(s):
- cytidine(34) in tRNA precursor + S-adenosyl-L-methionine = 5-methylcytidine(34) in tRNA precursor + S-adenosyl-L-homocysteine + H(+) (RHEA:42940)
- cytidine(40) in tRNA precursor + S-adenosyl-L-methionine = 5-methylcytidine(40) in tRNA precursor + S-adenosyl-L-homocysteine + H(+) (RHEA:42944)
- cytidine(48) in tRNA + S-adenosyl-L-methionine = 5-methylcytidine(48) in tRNA + S-adenosyl-L-homocysteine + H(+) (RHEA:42948)
- cytidine(49) in tRNA + S-adenosyl-L-methionine = 5-methylcytidine(49) in tRNA + S-adenosyl-L-homocysteine + H(+) (RHEA:42952)
- cytidine(38) in tRNA + S-adenosyl-L-methionine = 5-methylcytidine(38) in tRNA + S-adenosyl-L-homocysteine + H(+) (RHEA:42956)
- cytidine(60) in tRNA(Asp) + S-adenosyl-L-methionine = 5-methylcytidine(60) in tRNA(Asp) + S-adenosyl-L-homocysteine + H(+) (RHEA:51160)
- cytidine(61) in tRNA(Asp) + S-adenosyl-L-methionine = 5-methylcytidine(61) in tRNA(Asp) + S-adenosyl-L-homocysteine + H(+) (RHEA:51164)
- cytidine(62) in tRNA(Asp) + S-adenosyl-L-methionine = 5-methylcytidine(62) in tRNA(Asp) + S-adenosyl-L-homocysteine + H(+) (RHEA:51172)
- cytidine(49) in tRNA(Asp) + S-adenosyl-L-methionine = 5-methylcytidine(49) in tRNA(Asp) + S-adenosyl-L-homocysteine + H(+) (RHEA:51180)
- cytidine(34) in mitochondrial tRNA + S-adenosyl-L-methionine = 5-methylcytidine(34) in mitochondrial tRNA + S-adenosyl-L-homocysteine + H(+) (RHEA:53076)
- cytidine(48) in tRNA precursor + S-adenosyl-L-methionine = 5-methylcytidine(48) in tRNA precursor + S-adenosyl-L-homocysteine + H(+) (RHEA:54136)
- cytidine(49) in tRNA precursor + S-adenosyl-L-methionine = 5-methylcytidine(49) in tRNA precursor + S-adenosyl-L-homocysteine + H(+) (RHEA:54140)
- cytidine(50) in tRNA + S-adenosyl-L-methionine = 5-methylcytidine(50) in tRNA + S-adenosyl-L-homocysteine + H(+) (RHEA:61488)
- cytidine(72) in tRNA + S-adenosyl-L-methionine = 5-methylcytidine(72) in tRNA + S-adenosyl-L-homocysteine + H(+) (RHEA:61988)

Enzymes curated in Swiss-Prot (1 proteins, 1 organisms):
- Caenorhabditis elegans: nsun-4, 5-cytosine rRNA methyltransferase nsun-4 (Q95XR2; experimental; PMID:33283887)

Literature: PMID:23871666
